2-methyl-4-amino-5-hydroxymethylpyrimidine-diphosphate:2-(2-carboxy-4-methylthiazol-5-yl)ethyl phosphate 2-methyl-4-aminopyrimidine-5-methenyltransferase
KEGG reaction R10712

Equation:
4-Amino-5-hydroxymethyl-2-methylpyrimidine diphosphate + 2-(2-Carboxy-4-methylthiazol-5-yl)ethyl phosphate <=> Thiamin monophosphate + Diphosphate + CO2

Compounds:
CO2 (C00011, CO2)
Diphosphate (C00013, H4P2O7)
Thiamin monophosphate (C01081, C12H18N4O4PS)
4-Amino-5-hydroxymethyl-2-methylpyrimidine diphosphate (C04752, C6H11N3O7P2)
2-(2-Carboxy-4-methylthiazol-5-yl)ethyl phosphate (C20247, C7H10NO6PS)

Substrate-product pairs:
Thiamin monophosphate / 2-(2-Carboxy-4-methylthiazol-5-yl)ethyl phosphate (RC03255)
Thiamin monophosphate / 4-Amino-5-hydroxymethyl-2-methylpyrimidine diphosphate (RC03397)

Pathways:
Thiamine metabolism (map00730)
Metabolic pathways (map01100)
Biosynthesis of cofactors (map01240)

Modules:
Thiamine biosynthesis, prokaryotes, AIR (+ DXP/tyrosine) => TMP/TPP (M00127)
Thiamine biosynthesis, prokaryotes, AIR (+ DXP/glycine) => TMP/TPP (M00895)
Thiamine biosynthesis, archaea, AIR (+ NAD+) => TMP/TPP (M00896)
Thiamine biosynthesis, plants, AIR (+ NAD+) => TMP/thiamine/TPP (M00897)
Thiamine biosynthesis, pyridoxal-5P => TMP/thiamine/TPP (M00898)

Enzymes:
thiamine phosphate synthase (EC 2.5.1.3)

Orthologs:
thiamine-phosphate pyrophosphorylase (thiE, K00788): E. coli thiE
hydroxymethylpyrimidine kinase / phosphomethylpyrimidine kinase / thiamine-phosphate diphosphorylase (thiDE, K14153): Arabidopsis TH1
thiamine-phosphate diphosphorylase / hydroxyethylthiazole kinase (THI6, K14154): budding yeast THI6
hydroxymethylpyrimidine kinase / phosphomethylpyrimidine kinase / thiamine-phosphate diphosphorylase (thiDN, K21219)
thiamine-phosphate diphosphorylase (thiN, K21220)

Cross-references:
RHEA: 47851
